RETREG2 (family with sequence similarity 134, member A)
Signalling relations curated in SPIKE. Organism: Homo sapiens.

Interacts with: CHD3 (Y2H) [PMID 16169070, 17145710]; CEP126 (Y2H) [PMID 16169070, 17145710]